MalR1/MalR2/MalR3 regulon
Bifidobacterium longum subsp. infantis ATCC 15697, RegPrecise 3

Biological process: Maltose utilization; Maltodextrin utilization
Effector: Maltose
Regulator family: LacI
Regulator locus tag: Blon_0138, Blon_2443
Regulog: MalR1/MalR2/MalR3 - Bifidobacteriaceae
Regulator type: Transcription factor
Size: 9 genes in 6 operons
Method: comparative genomics reconstruction; positions are relative to the first gene's start codon

Regulated operons:
Operon pgi
  Site: ATGCAAACGATGGCAA at -143 (score 5.1)
  pgi (Blon_0417): Glucose-6-phosphate isomerase (EC 5.3.1.9)
Operon malE
  Sites: TTGCGAACGCTTGCAT at -207 (score 4.6); TTGCTATCGTTTGCAA at -109 (score 5.1)
  malE (Blon_2444): Maltose/maltodextrin ABC transporter, substrate binding protein
Operon malQ-malR2-aglA
  Site: TTGCAATCGTTGTCAA at -145 (score 5.2)
  malQ (Blon_0139): 4-alpha-glucanotransferase (amylomaltase) (EC 2.4.1.25)
  malR2 (Blon_0138): Transcriptional regulator of maltose/maltodextrin utilization, LacI family
  aglA (Blon_0137): Alpha-glucosidase (EC 3.2.1.20)
Operon malF-malG
  Site: TTACAAACGTTTGCAC at -282 (score 5.1)
  malF (Blon_2442): Maltose/maltodextrin ABC transporter, permease protein 1
  malG (Blon_2441): Maltose/maltodextrin ABC transporter, permease protein 2
Operon malR1
  Site: GTGCAAACGTTTGTAA at -116 (score 5.1)
  malR1 (Blon_2443): Transcriptional regulator of maltose/maltodextrin utilization, LacI family
Operon glgP
  Sites: ATGCAAACGATGGCAT at -106 (score 5); ATGAGAACGTATGCAA at -48 (score 4.9)
  glgP (Blon_0070): Glycogen phosphorylase (EC 2.4.1.1)
